BioModels MODEL1011080002: Cottret2010_B_cicadellinicola_Met_Net (part 1 of 4)

Publication: PMID 20838465

This is metabolic network reconstruction of Baumannia cicadellinicola described in the article
Graph-Based Analysis of the Metabolic Exchanges between Two Co-Resident Intracellular Symbionts, Baumannia cicadellinicola and Sulcia muelleri, with Their Insect Host, Homalodisca coagulata.
Cottret L, Milreu PV, Acuña V, Marchetti-Spaccamela A, Stougie L, Charles H, Sagot MF. PLoS Comput Biol. 2010 Sep 2;6(9). pii: e1000904. PMID: 20838465 , DOI: 10.1371/journal.pcbi.1000904
Abstract:
Endosymbiotic bacteria from different species can live inside cells of the same eukaryotic organism. Metabolic exchanges occur between host and bacteria but also between different endocytobionts. Since a complete genome annotation is available for both, we built the metabolic network of two endosymbiotic bacteria, Sulcia muelleri and Baumannia cicadellinicola, that live inside specific cells of the sharpshooter Homalodisca coagulata and studied the metabolic exchanges involving transfers of carbon atoms between the three. We automatically determined the set of metabolites potentially exogenously acquired (seeds) for both metabolic networks. We show that the number of seeds needed by both bacteria in the carbon metabolism is extremely reduced. Moreover, only three seeds are common to both metabolic networks, indicating that the complementarity of the two metabolisms is not only manifested in the metabolic capabilities of each bacterium, but also by their different use of the same environment. Furthermore, our results show that the carbon metabolism of S. muelleri may be completely independent of the metabolic network of B. cicadellinicola. On the contrary, the carbon metabolism of the latter appears dependent on the metabolism of S. muelleri, at least for two essential amino acids, threonine and lysine. Next, in order to define which subsets of seeds (precursor sets) are sufficient to produce the metabolites involved in a symbiotic function, we used a graph-based method, PITUFO, that we recently developed. Our results highly refine our knowledge about the complementarity between the metabolisms of the two bacteria and their host. We thus indicate seeds that appear obligatory in the synthesis of metabolites are involved in the symbiotic function. Our results suggest both B. cicadellinicola and S. muelleri may be completely independent of the metabolites provided by the co-resident endocytobiont to produce the carbon backbone of the metabolites provided to the symbiotic system (ie., thr and lys are only exploited by B. cicadellinicola to produce its proteins).
This model was downloaded as a supplement to the article.


Species
- L-lysine: symbol LYS; initial 0
- UDP-N-acetylmuramate: symbol UDP__45__N__45__ACETYLMURAMATE; initial 0
- ATP: initial 0
- L-alanine: symbol L__45__ALPHA__45__ALANINE; initial 0
- UDP-N-acetylmuramoyl-L-alanine: symbol UDP__45__ACETYLMURAMOYL__45__ALA; initial 0
- phosphate: symbol __124__Pi__124__; initial 0
- ADP: initial 0
- N5-carboxyaminoimidazole ribonucleotide: symbol CPD0__45__181; initial 0
- 4-carboxyaminoimidazole ribonucleotide: symbol PHOSPHORIBOSYL__45__CARBOXY__45__AMINOIMIDAZOLE; initial 0
- 5-aminoimidazole ribonucleotide: symbol _5__45__PHOSPHORIBOSYL__45__5__45__AMINOIMIDAZOLE; initial 0
- HCO3-: symbol HCO3; initial 0
- D-glyceraldehyde-3-phosphate: symbol GAP; initial 0
- NAD+: symbol NAD; initial 0
- 1,3-diphosphateglycerate: symbol DPG; initial 0
- NADH: initial 0
- 5-phospho-ribosyl-glycineamide: symbol _5__45__PHOSPHO__45__RIBOSYL__45__GLYCINEAMIDE; initial 0
- 10-formyl-tetrahydrofolate: symbol _10__45__FORMYL__45__THF; initial 0
- 5'-phosphoribosyl-N-formylglycineamide: symbol _5__45__P__45__RIBOSYL__45__N__45__FORMYLGLYCINEAMIDE; initial 0
- tetrahydrofolate: symbol THF; initial 0
- pyruvate: symbol PYRUVATE; initial 0
- 2-C-methyl-D-erythritol-2,4-cyclodiphosphate: symbol _2C__45__METH__45__D__45__ERYTHRITOL__45__CYCLODIPHOSPHATE; initial 0
- a protein dithiol: symbol __124__Protein__45__Dithiols__124__; initial 0
- a protein disulfide: symbol __124__Protein__45__Disulfides__124__; initial 0
- 1-hydroxy-2-methyl-2-(E)-butenyl 4-diphosphate: symbol HYDROXY__45__METHYL__45__BUTENYL__45__DIP; initial 0
- H2O: symbol WATER; initial 0
- H+: symbol PROTON; initial 0
- NAD(P)H: symbol NADH__45__P__45__OR__45__NOP; initial 0
- dimethylallyl-diphosphate: symbol CPD__45__4211; initial 0
- NAD(P)+: symbol NAD__45__P__45__OR__45__NOP; initial 0
- a tetrahydrofolate polyglutamate: symbol THF__45__GLU__45__N; initial 0
- L-glutamate: symbol GLT; initial 0
- NADPH: initial 0
- NADP+: symbol NADP; initial 0
- hydrogen sulfide: symbol HS; initial 0
- 5-phosphoribosyl 1-pyrophosphate: symbol PRPP; initial 0
- orotate: symbol OROTATE; initial 0
- diphosphate: symbol PPI; initial 0
- orotidine-5'-phosphate: symbol OROTIDINE__45__5__45__PHOSPHATE; initial 0
- 5-phosphoribosyl-N-formylglycineamidine: symbol _5__45__PHOSPHORIBOSYL__45__N__45__FORMYLGLYCINEAMIDINE; initial 0
- a CDP-diacylglycerol: symbol CDPDIACYLGLYCEROL; initial 0
- sn-glycerol-3-phosphate: symbol GLYCEROL__45__3P; initial 0
- an L-1-phosphatidylglycerol-phosphate: symbol L__45__1__45__PHOSPHATIDYL__45__GLYCEROL__45__P; initial 0
- CMP: initial 0
- CDP: initial 0
- cystathionine: symbol L__45__CYSTATHIONINE; initial 0
- L-homocysteine: symbol HOMO__45__CYS; initial 0
- ammonia: symbol AMMONIA; initial 0
- isopentenyl diphosphate: symbol DELTA3__45__ISOPENTENYL__45__PP; initial 0
- di-trans,poly-cis-hexaprenyl diphosphate: symbol CPD__45__9456; initial 0
- di-trans,poly-cis-heptaprenyl diphosphate: symbol CPD__45__9455; initial 0
- di-trans,poly-cis-octaprenyl diphosphate: symbol CPD__45__9454; initial 0
- phosphoribosylformiminoAICAR-phosphate: symbol PHOSPHORIBOSYL__45__FORMIMINO__45__AICAR__45__P; initial 0
- phosphoribulosylformimino-AICAR-P: symbol PHOSPHORIBULOSYL__45__FORMIMINO__45__AICAR__45__P; initial 0
- 2-cis,6-trans,10-trans-geranylgeranyl diphosphate: symbol CPD0__45__1028; initial 0
- di-trans,poly-cis-pentaprenyl diphosphate: symbol CPD__45__9457; initial 0
- di-trans,poly-cis-decaprenyl diphosphate: symbol CPD__45__9452; initial 0
- di-trans,poly-cis-nonaprenyl diphosphate: symbol CPD__45__9453; initial 0
- malate: symbol MAL; initial 0
- fumarate: symbol FUM; initial 0
- UDP-GlcNAc-enolpyruvate: symbol UDP__45__ACETYL__45__CARBOXYVINYL__45__GLUCOSAMINE; initial 0
- coenzyme A: symbol CO__45__A; initial 0
- CTP: initial 0
- an L-phosphatidate: symbol L__45__PHOSPHATIDATE; initial 0
- glycine: symbol GLY; initial 0
- 5-phospho-β-D-ribosyl-amine: symbol _5__45__P__45__BETA__45__D__45__RIBOSYL__45__AMINE; initial 0
- 2-ketoglutarate: symbol _2__45__KETOGLUTARATE; initial 0
- nicotinate nucleotide: symbol NICOTINATE_NUCLEOTIDE; initial 0
- deamido-NAD: symbol DEAMIDO__45__NAD; initial 0
- FMN: initial 0
- pyridoxamine 5'-phosphate: symbol PYRIDOXAMINE__45__5P; initial 0
- oxygen: symbol OXYGEN__45__MOLECULE; initial 0
- H2O2: symbol HYDROGEN__45__PEROXIDE; initial 0
- pyridoxal 5'-phosphate: symbol PYRIDOXAL_PHOSPHATE; initial 0
- undecaprenyl phosphate: symbol UNDECAPRENYL__45__P; initial 0
- formate: symbol FORMATE; initial 0
- UMP: initial 0
- a UDP-N-acetylmuramoyl-tripeptide: symbol __124__UDP__45__N__45__acetylmuramoyl__45__Tripeptide__124__; initial 0
- D-alanyl-D-alanine: symbol D__45__ALA__45__D__45__ALA; initial 0
- a UDP-N-acetylmuramoyl-pentapeptide: symbol __124__UDP__45__NAcMur__45__Peptides__124__; initial 0
- PPPi: symbol P3I; initial 0
- UDP-N-acetylmuramoyl-L-alanyl-D-glutamyl-meso-2,6-diaminoheptanedioate- D-alanyl-D-alanine: symbol C1; initial 0
- UDP-N-acetylmuramoyl-L-alanyl-D-glutamate: symbol UDP__45__AA__45__GLUTAMATE; initial 0
- L-serine: symbol SER; initial 0
- an L-1-phosphatidylserine: symbol L__45__1__45__PHOSPHATIDYL__45__SERINE; initial 0
- D-xylulose-5-phosphate: symbol XYLULOSE__45__5__45__PHOSPHATE; initial 0
- D-ribose-5-phosphate: symbol RIBOSE__45__5P; initial 0
- D-sedoheptulose-7-phosphate: symbol D__45__SEDOHEPTULOSE__45__7__45__P; initial 0
- L-histidinol-phosphate: symbol L__45__HISTIDINOL__45__P; initial 0
- histidinol: symbol HISTIDINOL; initial 0
- dGDP: symbol DGDP; initial 0
- 2-phosphoglycerate: symbol _2__45__PG; initial 0
- phosphoenolpyruvate: symbol PHOSPHO__45__ENOL__45__PYRUVATE; initial 0
- 5,10-methenyltetrahydrofolate: symbol _5__45__10__45__METHENYL__45__THF; initial 0
- dihydroxy-acetone phosphate: symbol DIHYDROXY__45__ACETONE__45__PHOSPHATE; initial 0
- shikimate: symbol SHIKIMATE; initial 0
- shikimate-3-phosphate: symbol SHIKIMATE__45__5P; initial 0
- a folylpolyglutamate(n): symbol __124__Folatepolyglutamate__45__n__124__; initial 0
- histidinal: symbol HISTIDINAL; initial 0
- 6-phospho-D-gluconate: symbol CPD__45__2961; initial 0
- CO2: symbol CARBON__45__DIOXIDE; initial 0
- D-ribulose-5-phosphate: symbol RIBULOSE__45__5P; initial 0
- L-pantoate: symbol L__45__PANTOATE; initial 0
- β-alanine: symbol B__45__ALANINE; initial 0
- pantothenate: symbol PANTOTHENATE; initial 0
- AMP: initial 0
- L-histidine: symbol HIS; initial 0
- geranyl-diphosphate: symbol GERANYL__45__PP; initial 0
- (E,E)-farnesyl diphosphate: symbol FARNESYL__45__PP; initial 0
- xanthosine-5-phosphate: symbol XANTHOSINE__45__5__45__PHOSPHATE; initial 0
- L-glutamine: symbol GLN; initial 0
- GMP: initial 0
- 5,10-methenyl-tetrahydropteroyl-[γ-Glu](n): symbol CPD__45__5727; initial 0
- an N10-formyl-tetrahydrofolate: symbol FORMYL__45__THF__45__GLU__45__N; initial 0
- pyridoxine-5'-phosphate: symbol PYRIDOXINE__45__5P; initial 0
- hydroxymethylpyrimidine phosphate: symbol AMINO__45__HYDROXYMETHYL__45__METHYL__45__PYR__45__P; initial 0
- fructose-6-phosphate: symbol FRUCTOSE__45__6P; initial 0
- GTP: initial 0
- inosine-5'-phosphate: symbol IMP; initial 0
- L-aspartate: symbol L__45__ASPARTATE; initial 0
- GDP: initial 0
- adenylo-succinate: symbol ADENYLOSUCC; initial 0
- D-erythrose-4-phosphate: symbol ERYTHROSE__45__4P; initial 0
- 3-deoxy-D-arabino-heptulosonate-7-phosphate: symbol _3__45__DEOXY__45__D__45__ARABINO__45__HEPTULOSONATE__45__7__45__P; initial 0
- 5,10-methylene-THF: symbol METHYLENE__45__THF; initial 0
- dUTP: symbol DUTP; initial 0
- dUMP: symbol DUMP; initial 0
- 2,5-diamino-6-(ribosylamino)-4-(3H)-pyrimidinone 5'-phosphate: symbol DIAMINO__45__OH__45__PHOSPHORIBOSYLAMINO__45__PYR; initial 0
- 5-amino-6-(5'-phosphoribosylamino)uracil: symbol CPD__45__602; initial 0
- oxaloacetate: symbol OXALACETIC_ACID; initial 0
- a fatty acyl CoA: symbol __124__Fatty__45__Acyl__45__CoA__124__; initial 0
- a 2-lysophosphatidate: symbol ACYL__45__SN__45__GLYCEROL__45__3P; initial 0
- dCTP: symbol DCTP; initial 0
- succinyl-CoA: symbol SUC__45__COA; initial 0
- homoserine: symbol HOMO__45__SER; initial 0
- O-succinyl-L-homoserine: symbol O__45__SUCCINYL__45__L__45__HOMOSERINE; initial 0
- 2-C-methyl-D-erythritol-4-phosphate: symbol _2__45__C__45__METHYL__45__D__45__ERYTHRITOL__45__4__45__PHOSPHATE; initial 0
- 4-(cytidine 5'-diphospho)-2-C-methyl-D-erythritol: symbol _4__45__CYTIDINE__45__5__45__DIPHOSPHO__45__2__45__C; initial 0
- 7,8-dihydrofolate: symbol DIHYDROFOLATE; initial 0
- 7,8-dihydroneopterin triphosphate: symbol DIHYDRONEOPTERIN__45__P3; initial 0
- 4-amino-4-deoxychorismate: symbol _4__45__AMINO__45__4__45__DEOXYCHORISMATE; initial 0
- p-aminobenzoate: symbol P__45__AMINO__45__BENZOATE; initial 0
- hydroxymethylbilane: symbol HYDROXYMETHYLBILANE; initial 0
- uroporphyrinogen-III: symbol UROPORPHYRINOGEN__45__III; initial 0
- 2-oxobutanoate: symbol _2__45__OXOBUTANOATE; initial 0
- succinate: symbol SUC; initial 0
- L-cysteine: symbol CYS; initial 0
- L-γ-glutamylcysteine: symbol L__45__GAMMA__45__GLUTAMYLCYSTEINE; initial 0
- protoheme IX: symbol PROTOHEME; initial 0
- heme o: symbol HEME_O; initial 0
- 1-deoxy-D-xylulose 5-phosphate: symbol DEOXYXYLULOSE__45__5P; initial 0
- UDP-N-acetyl-D-glucosamine: symbol UDP__45__N__45__ACETYL__45__D__45__GLUCOSAMINE; initial 0
- N-acetylmuramoyl-L-alanyl-D-glutamyl-meso-2,6-diaminoheptane-D-alanyl-D-alanine-diphosphoundecaprenol: symbol C5; initial 0
- UDP: initial 0
- N-acetylmuramoyl-L-alanyl-D-glutamyl-meso-2,6-diaminoheptane-D-alanyl-D-alanine-diphosphoundecaprenyl-N-acetylglucosamine: symbol C6; initial 0
- glutathione: symbol GLUTATHIONE; initial 0
- FAD: initial 0
- D-alanine: symbol D__45__ALANINE; initial 0
- erythronate-4-phosphate: symbol ERYTHRONATE__45__4P; initial 0
- 2-oxo-3-hydroxy-4-phosphobutanoate: symbol _3OH__45__4P__45__OH__45__ALPHA__45__KETOBUTYRATE; initial 0
- carbamoyl-phosphate: symbol CARBAMOYL__45__P; initial 0
- N-carbamoyl-L-aspartate: symbol CARBAMYUL__45__L__45__ASPARTATE; initial 0
- dTMP: symbol TMP; initial 0
- dTDP: symbol TDP; initial 0
- acetate: symbol ACET; initial 0
- acetylphosphate: symbol ACETYL__45__P; initial 0
- S-adenosyl-L-homocysteine: symbol ADENOSYL__45__HOMO__45__CYS; initial 0
- S-ribosyl-L-homocysteine: symbol CPD__45__564; initial 0
- adenine: symbol ADENINE; initial 0
- UTP: initial 0
- N-acetyl-glucosamine-1-phosphate: symbol N__45__ACETYL__45__D__45__GLUCOSAMINE__45__1__45__P; initial 0
- (2S)-2-amino-3-oxo-4-phosphonooxybutanoate: symbol _2__45__AMINO__45__3__45__OXO__45__4__45__PHOSPHONOOXYBUTYRATE; initial 0
- 1-amino-propan-2-one-3-phosphate: symbol _1__45__AMINO__45__PROPAN__45__2__45__ONE__45__3__45__PHOSPHATE; initial 0
- dUDP: symbol DUDP; initial 0
- quinolinate: symbol QUINOLINATE; initial 0
- D-erythro-imidazole-glycerol-phosphate: symbol D__45__ERYTHRO__45__IMIDAZOLE__45__GLYCEROL__45__P; initial 0
- aminoimidazole carboxamide ribonucleotide: symbol AICAR; initial 0
- an L-1-phosphatidyl-glycerol: symbol L__45__1__45__PHOSPHATIDYL__45__GLYCEROL; initial 0
- cardiolipin: symbol CARDIOLIPIN; initial 0
- glycerol: symbol GLYCEROL; initial 0
- iminoaspartate: symbol IMINOASPARTATE; initial 0
- S-adenosyl-L-methionine: symbol S__45__ADENOSYLMETHIONINE; initial 0
- an L-1-phosphatidyl-ethanolamine: symbol L__45__1__45__PHOSPHATIDYL__45__ETHANOLAMINE; initial 0
- 6-hydroxymethyl-7,8-dihydropterin: symbol AMINO__45__OH__45__HYDROXYMETHYL__45__DIHYDROPTERIDINE; initial 0
- (2-amino-4-hydroxy-7,8-dihydropteridin-6-yl)methyl diphosphate: symbol DIHYDROPTERIN__45__CH2OH__45__PP; initial 0
- R-4'-phosphopantothenoyl-L-cysteine: symbol R__45__4__45__PHOSPHOPANTOTHENOYL__45__L__45__CYSTEINE; initial 0
- pantetheine 4'-phosphate: symbol PANTETHEINE__45__P; initial 0
- chorismate: symbol CHORISMATE; initial 0
- β-D-glucose-6-phosphate: symbol GLC__45__6__45__P; initial 0
- D-glucono-δ-lactone-6-phosphate: symbol D__45__6__45__P__45__GLUCONO__45__DELTA__45__LACTONE; initial 0
- 5'-phosphoribosyl-4-(N-succinocarboxamide)-5-aminoimidazole: symbol P__45__RIBOSYL__45__4__45__SUCCCARB__45__AMINOIMIDAZOLE; initial 0
- 6-pyruvoyl tetrahydropterin: symbol _6__45__PYRUVOYL__45__5678__45__TETRAHYDROPTERIN; initial 0
- 7,8-dihydro-D-neopterin: symbol DIHYDRO__45__NEO__45__PTERIN; initial 0
- glycolaldehyde: symbol GLYCOLALDEHYDE; initial 0
- 2-phospho-4-(cytidine 5'-diphospho)-2-C-methyl-D-erythritol: symbol _2__45__PHOSPHO__45__4__45__CYTIDINE__45__5__45__DIPHOSPHO__45__2__45__C__45__MET; initial 0
- 5-formyl-tetrahydrofolate: symbol _5__45__FORMYL__45__THF; initial 0
- L-methionine: symbol MET; initial 0
- 5'-deoxyadenosine: symbol CH33ADO; initial 0
- pimeloyl-CoA: symbol CPD__45__558; initial 0
- 7-keto-8-aminopelargonate: symbol _8__45__AMINO__45__7__45__OXONONANOATE; initial 0
- dephospho-CoA: symbol DEPHOSPHO__45__COA; initial 0
- acetyl-CoA: symbol ACETYL__45__COA; initial 0
- 5-methyl-THF: symbol _5__45__METHYL__45__THF; initial 0
- Fe2+: symbol FE__43__2; initial 0
- sirohydrochlorin: symbol SIROHYDROCHLORIN; initial 0
- siroheme: symbol SIROHEME; initial 0
- riboflavin: symbol RIBOFLAVIN; initial 0
- 4-amino-5-hydroxymethyl-2-methylpyrimidine-pyrophosphate: symbol AMINO__45__HYDROXYMETHYL__45__METHYLPYRIMIDINE__45__PP; initial 0
- 4-methyl-5-(β-hydroxyethyl)thiazole phosphate: symbol THZ__45__P; initial 0
- thiamine-phosphate: symbol THIAMINE__45__P; initial 0
- 5-methyltetrahydropteroyltri-L-glutamate: symbol CPD__45__1302; initial 0
- tetrahydropteroyltri-L-glutamate: symbol CPD__45__1301; initial 0
- menaquinone-8: symbol VITAMIN_K_2; initial 0
- menaquinol: symbol REDUCED__45__MENAQUINONE; initial 0
- phosphoribosyl-AMP: symbol PHOSPHORIBOSYL__45__AMP; initial 0
- 2-keto-isovalerate: symbol _2__45__KETO__45__ISOVALERATE; initial 0
- 2-dehydropantoate: symbol _2__45__DEHYDROPANTOATE; initial 0
- 3,4-dihydroxy-2-butanone-4-P: symbol DIHYDROXY__45__BUTANONE__45__P; initial 0
- 5-amino-6-ribitylamino-2,4(1H,3H)-pyrimidinedione: symbol AMINO__45__RIBOSYLAMINO__45__1H__45__3H__45__PYR__45__DIONE; initial 0
- 6,7-dimethyl-8-(1-D-ribityl)lumazine: symbol DIMETHYL__45__D__45__RIBITYL__45__LUMAZINE; initial 0
- phosphoribosyl-formamido-carboxamide: symbol PHOSPHORIBOSYL__45__FORMAMIDO__45__CARBOXAMIDE; initial 0
- D-4'-phosphopantothenate: symbol _4__45__P__45__PANTOTHENATE; initial 0
- 5-enolpyruvyl-shikimate-3-phosphate: symbol _3__45__ENOLPYRUVYL__45__SHIKIMATE__45__5P; initial 0
- D-glucosamine 1-phosphate: symbol GLUCOSAMINE__45__1P; initial 0
- fructose-1,6-bisphosphate: symbol FRUCTOSE__45__16__45__DIPHOSPHATE; initial 0
- porphobilinogen: symbol PORPHOBILINOGEN; initial 0
- dCDP: symbol DCDP; initial 0
- L,L-diaminopimelate: symbol LL__45__DIAMINOPIMELATE; initial 0
- meso-diaminopimelate: symbol MESO__45__DIAMINOPIMELATE; initial 0
- L-tyrosine: symbol TYR; initial 0
- 3-dehydro-shikimate: symbol _3__45__DEHYDRO__45__SHIKIMATE; initial 0
- dGTP: symbol DGTP; initial 0
- 3-phosphoglycerate: symbol G3P; initial 0
- allothreonine: symbol ALLO__45__THR; initial 0
- acetaldehyde: symbol ACETALD; initial 0
- precorrin-1: symbol CPD__45__9038; initial 0
- 5-amino-6-(5'-phosphoribitylamino)uracil: symbol CPD__45__1086; initial 0
- O-acetyl-L-serine: symbol ACETYLSERINE; initial 0
- dethiobiotin: symbol DETHIOBIOTIN; initial 0
- a sulfurated sulfur donor: symbol __124__Sulfurated__45__Sulfur__45__Acceptors__124__; initial 0
- a sulfur donor: symbol CPD__45__249; initial 0
- an unsulfurated sulfur acceptor: symbol __124__Unsulfurated__45__Sulfur__45__Acceptors__124__; initial 0
- biotin: symbol BIOTIN; initial 0
- S-adenosyl-4-methylthio-2-oxobutanoate: symbol S__45__ADENOSYL__45__4__45__METHYLTHIO__45__2__45__OXOBUTANOATE; initial 0
- 7,8-diaminopelargonate: symbol DIAMINONONANOATE; initial 0
- imidazole acetol-phosphate: symbol IMIDAZOLE__45__ACETOL__45__P; initial 0
- phosphoribosyl-ATP: symbol PHOSPHORIBOSYL__45__ATP; initial 0
- 9-mercaptodethiobiotin: symbol CPD__45__5662; initial 0
- malonyl-CoA: symbol MALONYL__45__COA; initial 0
- precorrin-2: symbol DIHYDROSIROHYDROCHLORIN; initial 0
- D-glucosamine-6-phosphate: symbol D__45__GLUCOSAMINE__45__6__45__P; initial 0
- thiamine diphosphate: symbol THIAMINE__45__PYROPHOSPHATE; initial 0
- a 5,10-methylene-tetrahydrofolate: symbol METHYLENE__45__THF__45__GLU__45__N; initial 0
- 3-dehydroquinate: symbol DEHYDROQUINATE; initial 0
- 4-(phosphonooxy)-threonine: symbol _4__45__PHOSPHONOOXY__45__THREONINE; initial 0
- dTTP: symbol TTP; initial 0
- D-glutamate: symbol D__45__GLT; initial 0
- dihydroorotate: symbol DI__45__H__45__OROTATE; initial 0
- tetrahydrofolate-L-glutamate: symbol CPD__45__5725; initial 0
- 7,8-dihydropteroate: symbol _7__45__8__45__DIHYDROPTEROATE; initial 0
- a reduced thioredoxin: symbol __124__Red__45__Thioredoxin__124__; initial 0
- an oxidized thioredoxin: symbol __124__Ox__45__Thioredoxin__124__; initial 0
- a ThiS-ThiF acyl-disulfide: symbol __124__ThiS__45__ThiF__45__disulfides__124__; initial 0
- a ThiS sulfur-carrier protein: symbol __124__Thi__45__S__124__; initial 0
- 4-hydroxybenzyl alcohol: symbol _4__45__HYDROXY__45__BENZYL__45__ALCOHOL; initial 0
- a ThiF protein: symbol __124__ThiF__45__Proteins__124__; initial 0
- di-trans,poly-cis-undecaprenyl diphosphate: symbol UNDECAPRENYL__45__DIPHOSPHATE; initial 0

Reactions
1. NA: UDP + a reduced thioredoxin => dUDP + H2O + an oxidized thioredoxin
   GENE_ASSOCIATION: ( BCI_0385_nrdB ) or ( BCI_0386 ) PROTEIN_ASSOCIATION: ( ribonucleotide-diphosphate reductase subunit beta//ADPREDUCT-RXN//CDPREDUCT-RXN//GDPREDUCT-RXN//RIBONUCLEOSIDE-DIP-REDUCTI-RXN//UDPREDUCT-RXN ) or ( ribonucleotide-diphosphate reductase subunit alpha ) PROTEIN_CLASS: 1.17.4.1 SUBSYSTEM: de novo biosynthesis of pyrimidine deoxyribonucleotides PROTEIN_CLASS: 1.17.4.1 COFACTOR: __124__Red__45__Thioredoxin__124__ COFACTOR: __124__Ox__45__Thioredoxin__124__ SIDE: WATER SIDE: __124__Red__45__Thioredoxin__124__ SIDE: __124__Ox__45__Thioredoxin__124__ GENERIC: true TYPE: macro HOLE: false
2. NA: CDP + a reduced thioredoxin => an oxidized thioredoxin + H2O + dCDP
   GENE_ASSOCIATION: ( BCI_0385_nrdB ) or ( BCI_0386 ) PROTEIN_ASSOCIATION: ( ribonucleotide-diphosphate reductase subunit beta//ADPREDUCT-RXN//CDPREDUCT-RXN//GDPREDUCT-RXN//RIBONUCLEOSIDE-DIP-REDUCTI-RXN//UDPREDUCT-RXN ) or ( ribonucleotide-diphosphate reductase subunit alpha ) SUBSYSTEM: de novo biosynthesis of pyrimidine deoxyribonucleotides PROTEIN_CLASS: 1.17.4.1 COFACTOR: __124__Red__45__Thioredoxin__124__ COFACTOR: __124__Ox__45__Thioredoxin__124__ SIDE: WATER SIDE: __124__Red__45__Thioredoxin__124__ SIDE: __124__Ox__45__Thioredoxin__124__ GENERIC: true TYPE: macro HOLE: false
3. Dimethylallyltransferase: dimethylallyl-diphosphate + isopentenyl diphosphate => diphosphate + geranyl-diphosphate
   SUBSYSTEM: geranyldiphosphate biosynthesis SUBSYSTEM: superpathway of geranylgeranyldiphosphate biosynthesis II (via MEP) SUBSYSTEM: superpathway of cholesterol biosynthesis SUBSYSTEM: superpathway of ergosterol biosynthesis SUBSYSTEM: polyisoprenoid biosynthesis (E. coli) SUBSYSTEM: trans,trans-farnesyl diphosphate biosynthesis SUBSYSTEM: superpathway of geranylgeranyldiphosphate biosynthesis I (via mevalonate) PROTEIN_CLASS: 2.5.1.1 SIDE: PPI GENERIC: false TYPE: small HOLE: false
4. NA: L-tyrosine + a ThiS-ThiF acyl-disulfide + 1-deoxy-D-xylulose 5-phosphate => a ThiS sulfur-carrier protein + 4-hydroxybenzyl alcohol + 4-methyl-5-(β-hydroxyethyl)thiazole phosphate + a ThiF protein + CO2
   GENE_ASSOCIATION: ( BCI_0045_thiG ) or ( BCI_0046_thiH ) PROTEIN_ASSOCIATION: ( thiazole synthase ) or ( thiH protein ) PROTEIN_CLASS: NA SUBSYSTEM: thiamine biosynthesis SIDE: _4__45__HYDROXY__45__BENZYL__45__ALCOHOL SIDE: __124__ThiF__45__Proteins__124__ SIDE: CARBON__45__DIOXIDE GENERIC: true TYPE: macro HOLE: false
5. NA: GDP + a reduced thioredoxin => dGDP + an oxidized thioredoxin + H2O
   GENE_ASSOCIATION: ( BCI_0385_nrdB ) or ( BCI_0386 ) PROTEIN_ASSOCIATION: ( ribonucleotide-diphosphate reductase subunit beta//ADPREDUCT-RXN//CDPREDUCT-RXN//GDPREDUCT-RXN//RIBONUCLEOSIDE-DIP-REDUCTI-RXN//UDPREDUCT-RXN ) or ( ribonucleotide-diphosphate reductase subunit alpha ) PROTEIN_CLASS: 1.17.4.1 SUBSYSTEM: purine nucleotides de novo biosynthesis I SIDE: __124__Red__45__Thioredoxin__124__ SIDE: __124__Ox__45__Thioredoxin__124__ SIDE: WATER COFACTOR: __124__Red__45__Thioredoxin__124__ COFACTOR: __124__Ox__45__Thioredoxin__124__ GENERIC: true TYPE: macro HOLE: false
6. polymerisation: a UDP-N-acetylmuramoyl-pentapeptide => UDP-N-acetylmuramoyl-L-alanyl-D-glutamyl-meso-2,6-diaminoheptanedioate- D-alanyl-D-alanine
7. Erythrose-4-phosphate dehydrogenase: NAD+ + H2O + D-erythrose-4-phosphate => 2 H+ + erythronate-4-phosphate + NADH
   GENE_ASSOCIATION: gapA PROTEIN_ASSOCIATION: NA SUBSYSTEM: pyridoxal 5'-phosphate biosynthesis SUBSYSTEM: superpathway of pyridoxal 5'-phosphate biosynthesis and salvage PROTEIN_CLASS: 1.2.1.72 COFACTOR: NAD COFACTOR: NADH SIDE: PROTON SIDE: WATER SIDE: NAD SIDE: NADH GENERIC: false TYPE: small HOLE: false
8. dihydrofolate synthetase: ATP + L-glutamate + 7,8-dihydropteroate => phosphate + 7,8-dihydrofolate + ADP
   GENE_ASSOCIATION: ( BCI_0366_folC ) PROTEIN_ASSOCIATION: ( dihydrofolate:folylpolyglutamate synthetase//FOLYLPOLYGLUTAMATESYNTH-RXN//FORMYLTHFGLUSYNTH-RXN//RXN0-2921 ) PROTEIN_CLASS: 6.3.2.12 SUBSYSTEM: tetrahydrofolate biosynthesis II SUBSYSTEM: tetrahydrofolate biosynthesis I SUBSYSTEM: formylTHF biosynthesis II SIDE: ATP SIDE: GLT SIDE: __124__Pi__124__ SIDE: ADP COFACTOR: ATP COFACTOR: __124__Pi__124__ COFACTOR: ADP GENERIC: false TYPE: small HOLE: false
9. Fructose-bisphosphate aldolase: fructose-1,6-bisphosphate <=> D-glyceraldehyde-3-phosphate + dihydroxy-acetone phosphate
   GENE_ASSOCIATION: ( BCI_0646_fbaA ) PROTEIN_ASSOCIATION: ( fructose-bisphosphate aldolase ) PROTEIN_CLASS: 4.1.2.13 SUBSYSTEM: glycolysis I SUBSYSTEM: superpathway of glycolysis, pyruvate dehydrogenase, TCA, and glyoxylate bypass SUBSYSTEM: gluconeogenesis SUBSYSTEM: formaldehyde assimilation II (RuMP Cycle) GENERIC: false TYPE: small HOLE: false
10. Methylenetetrahydrofolate dehydrogenase (NADP+): 5,10-methylene-THF + NADP+ <=> NADPH + 5,10-methenyltetrahydrofolate
   GENE_ASSOCIATION: ( BCI_0122_folD ) PROTEIN_ASSOCIATION: ( Bifunctional protein folD [Includes: Methylenetetrahydrofolate dehydrogenase ; Methenyltetrahydrofolate cyclohydrolase ]//METHENYLTHFCYCLOHYDRO-RXN//METHYLENETHFDEHYDROG-NADP-RXN//Methenyltetrahydrofo ) PROTEIN_CLASS: 1.5.1.5 SUBSYSTEM: reductive acetyl coenzyme A pathway SUBSYSTEM: formylTHF biosynthesis II SUBSYSTEM: formaldehyde oxidation V (tetrahydrofolate pathway) SUBSYSTEM: folate transformations SIDE: NADP SIDE: NADPH COFACTOR: NADP COFACTOR: NADPH GENERIC: false TYPE: small HOLE: false
11. GMP synthetase: ammonia + ATP + xanthosine-5-phosphate => diphosphate + GMP + AMP
   GENE_ASSOCIATION: ( BCI_0650_guaA ) PROTEIN_ASSOCIATION: ( bifunctional GMP synthase/glutamine amidotransferase protein//GMP-SYN-GLUT-RXN ) PROTEIN_CLASS: 6.3.4.1 SUBSYSTEM: purine nucleotides de novo biosynthesis I SIDE: AMMONIA SIDE: PPI COFACTOR: ATP COFACTOR: PPI COFACTOR: AMP GENERIC: false TYPE: small HOLE: false
12. Phosphopantothenate--cysteine ligase: L-cysteine + D-4'-phosphopantothenate + CTP => R-4'-phosphopantothenoyl-L-cysteine + diphosphate + CMP
   GENE_ASSOCIATION: ( BCI_0183_dfp ) PROTEIN_ASSOCIATION: ( phosphopantothenoylcysteine decarboxylase/phosphopantothenate--cysteine ligase ) PROTEIN_CLASS: 6.3.2.5 SUBSYSTEM: coenzyme A biosynthesis SIDE: CYS SIDE: CTP SIDE: PPI SIDE: CMP COFACTOR: CTP COFACTOR: PPI COFACTOR: CMP GENERIC: false TYPE: small HOLE: false
13. Glutamate racemase: L-glutamate => D-glutamate
   GENE_ASSOCIATION: ( BCI_0153_murI ) PROTEIN_ASSOCIATION: ( glutamate racemase ) PROTEIN_CLASS: 5.1.1.3 SUBSYSTEM: peptidoglycan biosynthesis I GENERIC: false TYPE: small HOLE: false
14. 3-dehydroquinate dehydratase: 3-dehydroquinate => 3-dehydro-shikimate + H2O
   GENE_ASSOCIATION: ( BCI_0050_aroQ ) PROTEIN_ASSOCIATION: ( 3-dehydroquinate dehydratase ) PROTEIN_CLASS: 4.2.1.10 SUBSYSTEM: chorismate biosynthesis SIDE: WATER GENERIC: false TYPE: small HOLE: false
15. Dihydroorotate oxidase: oxygen + dihydroorotate <=> H2O2 + orotate
   GENE_ASSOCIATION: ( BCI_0409_pyrD ) PROTEIN_ASSOCIATION: ( dihydroorotate dehydrogenase 2//DIHYDROOROTOX-RXN ) PROTEIN_CLASS: 1.3.3.1 SUBSYSTEM: de novo biosynthesis of uridine-5'-monophosphate SUBSYSTEM: de novo biosynthesis of pyrimidine ribonucleotides SIDE: OXYGEN__45__MOLECULE SIDE: HYDROGEN__45__PEROXIDE GENERIC: false TYPE: small HOLE: false
16. Chorismate synthase: 5-enolpyruvyl-shikimate-3-phosphate => phosphate + chorismate
   GENE_ASSOCIATION: ( BCI_0361_aroC ) PROTEIN_ASSOCIATION: ( Chorismate synthase (5-enolpyruvylshikimate-3-phosphate phospholyase)//CHORISMATE-SYNTHASE-RXN//Chorismate synthase ) PROTEIN_CLASS: 4.2.3.5 SUBSYSTEM: chorismate biosynthesis SIDE: __124__Pi__124__ GENERIC: false TYPE: small HOLE: false
17. Dihydropteroate synthase: p-aminobenzoate + (2-amino-4-hydroxy-7,8-dihydropteridin-6-yl)methyl diphosphate => 7,8-dihydropteroate + diphosphate
   GENE_ASSOCIATION: ( BCI_0637_folP ) PROTEIN_ASSOCIATION: ( dihydropteroate synthase ) PROTEIN_CLASS: 2.5.1.15 SUBSYSTEM: tetrahydrofolate biosynthesis II SUBSYSTEM: tetrahydrofolate biosynthesis I SIDE: PPI GENERIC: false TYPE: small HOLE: false
18. Transaldolase: D-glyceraldehyde-3-phosphate + D-sedoheptulose-7-phosphate <=> fructose-6-phosphate + D-erythrose-4-phosphate
   GENE_ASSOCIATION: ( BCI_0076_talB ) PROTEIN_ASSOCIATION: ( transaldolase A ) PROTEIN_CLASS: 2.2.1.2 SUBSYSTEM: pentose phosphate pathway SUBSYSTEM: pentose phosphate pathway (non-oxidative branch) SUBSYSTEM: formaldehyde assimilation II (RuMP Cycle) GENERIC: false TYPE: small HOLE: false
19. NA: ATP + L-glutamate + tetrahydrofolate => ADP + phosphate + tetrahydrofolate-L-glutamate
   GENE_ASSOCIATION: ( BCI_0366_folC ) PROTEIN_ASSOCIATION: ( dihydrofolate:folylpolyglutamate synthetase//FOLYLPOLYGLUTAMATESYNTH-RXN//FORMYLTHFGLUSYNTH-RXN//RXN0-2921 ) PROTEIN_CLASS: 6.3.2.17 SUBSYSTEM: tetrahydrofolate biosynthesis II SIDE: ATP SIDE: GLT SIDE: ADP SIDE: __124__Pi__124__ COFACTOR: ATP COFACTOR: ADP COFACTOR: __124__Pi__124__ GENERIC: false TYPE: small HOLE: false
20. synthesis of p-aminobenzoic acid: L-glutamine + chorismate <=> p-aminobenzoate + L-glutamate + pyruvate
   GENE_ASSOCIATION: ( BCI_0549_pabA ) or ( BCI_0432_pabC ) or ( BCI_0453_pabB ) PROTEIN_ASSOCIATION: ( Para-aminobenzoate synthase, glutamine amidotransferase component ) or ( 4-amino-4-deoxychorismate lyase ) or ( para-aminobenzoate synthase, component I ) PROTEIN_CLASS: NA GENERIC: false TYPE: small HOLE: false
21. Phosphoribosylaminoimidazole-succinocarboxamide synthetase: L-aspartate + ATP + 4-carboxyaminoimidazole ribonucleotide => ADP + 5'-phosphoribosyl-4-(N-succinocarboxamide)-5-aminoimidazole + phosphate
   GENE_ASSOCIATION: ( BCI_0071_purC ) PROTEIN_ASSOCIATION: ( phosphoribosylaminoimidazole-succinocarboxamide synthase//SAICARSYN-RXN ) PROTEIN_CLASS: 6.3.2.6 SUBSYSTEM: purine nucleotides de novo biosynthesis II SUBSYSTEM: purine nucleotides de novo biosynthesis I SIDE: L__45__ASPARTATE SIDE: __124__Pi__124__ COFACTOR: ATP COFACTOR: ADP COFACTOR: __124__Pi__124__ GENERIC: false TYPE: small HOLE: false
22. ATP phosphoribosyltransferase: 5-phosphoribosyl 1-pyrophosphate + ATP => phosphoribosyl-ATP + diphosphate
   GENE_ASSOCIATION: ( BCI_0405_hisG ) PROTEIN_ASSOCIATION: ( ATP phosphoribosyltransferase ) PROTEIN_CLASS: 2.4.2.17 SUBSYSTEM: histidine biosynthesis I SIDE: PPI GENERIC: false TYPE: small HOLE: false
23. NA: 2-oxo-3-hydroxy-4-phosphobutanoate + L-glutamate => 4-(phosphonooxy)-threonine + 2-ketoglutarate
   GENE_ASSOCIATION: ( BCI_0252_serC ) PROTEIN_ASSOCIATION: ( phosphoserine aminotransferase//PSERTRANSAM-RXN//PSERTRANSAMPYR-RXN ) PROTEIN_CLASS: 2.6.1.52 SUBSYSTEM: pyridoxal 5'-phosphate biosynthesis SUBSYSTEM: superpathway of pyridoxal 5'-phosphate biosynthesis and salvage SIDE: GLT SIDE: _2__45__KETOGLUTARATE COFACTOR: GLT COFACTOR: _2__45__KETOGLUTARATE GENERIC: false TYPE: small HOLE: false